Ecdysone palmitate
KEGG compound C02681
Also called: Ecdysone 3-palmitate

## Properties
  Formula: C43H74O7
  Exact mass: 702.5435
  Mol weight: 703.04

## Reactions
  Palmitoyl-CoA + Ecdysone <=> CoA + Ecdysone palmitate (R02375, EC 2.3.1.139)

## Classification
  Lipids > ST  Sterol lipids > ST01 Sterols > ST0102 Steryl esters

## Cross-references
  PubChem: 5650
  LIPIDMAPS: LMST01020036
  NIKKAJI: J2.739.404C
